ZFC3H1: pathway-derived functional interactions
Reactome functional interaction network. Organism: Homo sapiens.

- ZFC3H1 is functionally linked, without direction, to [same complex, shared input] C1D, DIS3, EXOSC1, EXOSC10, EXOSC2, EXOSC3, EXOSC4, EXOSC5, EXOSC6, EXOSC7, EXOSC8, EXOSC9, MPHOSPH6, MTREX, PAPOLG, RBM26, RBM27, YTHDC1, YTHDC2, ZC3H3.
- ZFC3H1 is functionally linked, without direction, to [same complex] NCBP1, NCBP2, PABPN1, SRRT.